Candidate Homo sapiens genes, from OCR of the figure and alias matching: C5, MSX1, EVC

Caption: Phytosterol biosynthetic pathway. Key intermediates are shown. C-24, the site of SMT methyl additions, is indicated. Multiple steps are designated with dashed lines. Mutants are shown in italics with corresponding enzymes in uppercase letters. dwf1/dim has homology to FAD-linked oxidase and is predicted to have C-24 reductase activity.
Paper: CORRECTIONS. Plant Physiol. 2010 Aug;153(4):1940-1941. PMC2923902, F1
Pathway figure: Phytosterol biosynthetic pathway
